Source: MetaCyc pathway diagram

Processes:
1. 2 a ferrocytochrome b5 + a [glycerolipid]-linoleate + 2 H+ + O2 => 2 H2O + a [glycerolipid]-pinolenate + 2 a ferricytochrome b5
   catalysed by: acyl-lipid ω-13 desaturase
2. a [glycerolipid]-α-linolenate + O2 + 2 a ferrocytochrome b5 + 2 H+ => 2 a ferricytochrome b5 + 2 H2O + a [glycerolipid]-coniferonate
   catalysed by: acyl-lipid ω-13 desaturase

This is the pathway pinolenate and coniferonate biosynthesis

Identifier: PWY-7152
